Organism: Homo sapiens
Source: DIANA-TarBase

Experimentally supported targets (44):
SP1, COPA, ABHD2, AP1B1, LRBA, CDK5RAP2, FBN1, HSP90AB1, CDCA7L, CCN2, ACTR2, ZSWIM4, NCOA3, MFN2, DCP2, COL4A5, JUN, ALG3, PSMD3, CTSB, PSMB5, SUV39H2, ARFGEF1, NAV2, GMNN,
NSF, CIRBP, DDOST, RTL10, PAFAH1B1, CNN3, ARHGAP35, RBMS1, CD59, TBL1X, NR3C1, MSN, ZNF217, WASHC4, BRI3, ZEB2, TUSC1, SYNE1, TUBB2A

microRNA: hsa-miR-571
